Regulated entity: PKP3
Type: protein
Organism: Homo sapiens
Identifier: Q9Y446
Protein name: Plakophilin-3

Curated causal relations that act on it:
SRC (Proto-oncogene tyrosine-protein kinase Src) up-regulates the activity of PKP3 by phosphorylation at Tyr195 (PGGLDDRySLVSEQL).
  Evidence (PMID 25501895; Homo sapiens, HaCaT cell; done): We have discovered that reactive oxygen species (ROS) trigger the c-Src kinase-mediated tyrosine (Tyr)-195 phosphorylation of PKP3. This modification is associated with a change in the subcellular distribution of the protein. Specifically, PKP3 bearing phospho-Tyr-195 is released from the desmosomes, suggesting that phospho-Tyr-195 is relevant for the control of desmosome disassembly and function, at least in cells exposed to ROS.